# Fnr regulon

Organism: Shewanella amazonensis SB2B
Source: RegPrecise 3
Regulator type: Transcription factor
Size: 84 genes in 28 operons
Method: comparative genomics reconstruction; positions are relative to the first gene's start codon

Regulated operons:
- ydhD. Site: GTGATGTGAATCAT at -169 (score 4.5). Genes: ydhD (Sama_1919): Glutaredoxin-related protein.
- Sama_0549. Sites: TTGATTCACATCAA at -135 (score 4.6); TTGATCAAGATCAG at -75 (score 4.3). Genes: Sama_0549: Conserved hypothetical protein.
- cydD-cydC. Site: TTGATCCAGCGCAA at -133 (score 4.7). Genes: cydD (Sama_2679): Transport ATP-binding protein CydD; cydC (Sama_2678): Transport ATP-binding protein CydC.
- mtrD-mtrE-mtrF. Site: TTAATCTCAATCAT at -377 (score 3.8). Genes: mtrD (Sama_1213): Periplasmic decaheme cytochrome c, MtrD; mtrE (Sama_1212): Outer membrane protein, MtrE; mtrF (Sama_1211): Decaheme cytochrome c, MtrF.
- hcp-hcr. Site: ATGATCTGCTTCAA at -109 (score 4.5). Genes: hcp (Sama_0895): Hydroxylamine reductase (EC 1.7.-.-); hcr (Sama_0896): HCP oxidoreductase, NADH-dependent.
- cyaB. Site: TTGATTCAGATCAC at -98 (score 4.3). Genes: cyaB (Sama_0861): Adenylate cyclase (EC 4.6.1.1).
- fdhX2-fdhA2-fdhB2-fdhC2. Site: CTGCGCCAGATCAA at -148 (score 4). Genes: fdhX2 (Sama_3610): Formate dehydrogenase, subunit or accessory protein; fdhA2 (Sama_3609): Formate dehydrogenase, major subunit (EC 1.2.1.2); fdhB2 (Sama_3608): Formate dehydrogenase, iron-sulfur subunit (EC 1.2.1.2); fdhC2 (Sama_3607): Formate dehydrogenase, gamma subunit (EC 1.2.1.2).
- fdhD-SO4502. Site: TTGAAGTGGATCAT at -182 (score 4.8). Genes: fdhD (Sama_3619): Formate dehydrogenase chain D (EC 1.2.1.2); SO4502 (Sama_3620): Conserved hupothetical protein.
- nrfA. Site: TTGATCTTGTGCAA at -128 (score 4.3). Genes: nrfA (Sama_0648): Nitrite reductase, cytochrome c(552) (EC 1.7.2.2).
- coxB-coxA-coxZ-coxC. Site: GTGATCTTGATCAA at -314 (score 4.9). Genes: coxB (Sama_3483): Cytochrome c oxidase, polypeptide II (EC 1.9.3.1); coxA (Sama_3484): Cytochrome c oxidase, polypeptide I (EC 1.9.3.1); coxZ (Sama_3485): Cytochrome c oxidase biogenesis protein, predicted copper delivery; coxC (Sama_3486): Cytochrome c oxidase, polypeptide III (EC 1.9.3.1).
- cydA-cydB-ybgT. Site: TTGATTTACGTCAA at -334 (score 4.3). Genes: cydA (Sama_2349): Cytochrome d ubiquinol oxidase, subunit I (EC 1.10.3.-); cydB (Sama_2348): Cytochrome d ubiquinol oxidase, subunit II (EC 1.10.3.-); ybgT (Sama_2347): Cyd operon protein YbgT.
- napE2-napD2-napA2-napB2-napC2. Site: ATGATCTGGATCAA at -133 (score 5.4). Genes: napE2 (Sama_1620): Periplasmic nitrate reductase component NapE; napD2 (Sama_1621): Periplasmic nitrate reductase component NapD; napA2 (Sama_1622): Periplasmic nitrate reductase precursor (EC 1.7.99.4); napB2 (Sama_1623): Nitrate reductase cytochrome c550-type subunit; napC2 (Sama_1624): Cytochrome c-type protein NapC.
- etfD. Site: TTGGTCTGGATCAT at -184 (score 4.6). Genes: etfD (Sama_3523): Electron transfer flavoprotein-ubiquinone oxidoreductase (EC 1.5.5.1).
- narQ-narP. Site: TTGCACAAGATCAA at -131 (score 4.2). Genes: narQ (Sama_0647): Nitrate/nitrite sensor protein NarQ (EC 2.7.3.-); narP (Sama_0646): Nitrate/nitrite response regulator protein NarP, LuxR family.
- ompW. Site: TTGATTTGGATCAA at -105 (score 5.2). Genes: ompW (Sama_1371): Outer membrane protein W precursor.
- ccoN-ccoO-ccoQ-ccoP-ccoH-ccoI-ccoS-ccoX-fnr. Site: TTGATCCAGATCAA at -218 (score 5.3). Genes: ccoN (Sama_1791): Cytochrome c oxidase, cbb3-type, subunit CcoN (EC 1.9.3.1); ccoO (Sama_1792): Cytochrome c oxidase, cbb3-type, subunit CcoO (EC 1.9.3.1); ccoQ (Sama_1793): Cytochrome c oxidase, cbb3-type, subunit CcoQ (EC 1.9.3.1); ccoP (Sama_1794): Cytochrome c oxidase, cbb3-type, subunit CcoP (EC 1.9.3.1); ccoH (Sama_1795): Cytochrome c oxidase, cbb3-type, biogenesis protein CcoH; ccoI (Sama_1796): Cytochrome c oxidase, maturation protein CcoI; Copper-translocating P-type ATPase (EC 3.6.3.4); ccoS (Sama_1797): Cytochrome c oxidase, maturation protein CcoS, involved in heme b insertion; ccoX (Sama_1798): Cytochrome c oxidase, cbb3-type, predicted component; fnr (Sama_1799): Anaerobic metabolism transcriptional regulator Fnr, Fnr family.
- pykA. Site: TTGAGATAGATCAT at -96 (score 4.7). Genes: pykA (Sama_1814): Pyruvate kinase (EC 2.7.1.40).
- bfr2-bfr1. Site: TTGATGTAGATCAA at -41 (score 5.4). Genes: bfr2 (Sama_2530): Bacterioferritin; bfr1 (Sama_2529): Bacterioferritin.
- Sama_2599. Site: TTGATGAGGATCAC at -83 (score 4.1). Genes: Sama_2599: Predicted lipoprotein.
- sucA-sucB-sucC-sucD. Site: ATGATATAGCTCAG at -165 (score 4). Genes: sucA (Sama_1427): 2-oxoglutarate dehydrogenase E1 component (EC 1.2.4.2); sucB (Sama_1428): 2-oxoglutarate dehydrogenase, E2 component (EC 1.2.4.2); sucC (Sama_1429): Succinyl-CoA ligase, ADP-forming, beta chain (EC 6.2.1.5); sucD (Sama_1430): Succinyl-CoA ligase, alpha chain (EC 6.2.1.5).
- hyaA-hyaB-hyaC-hyaD-hyaE-hyaF. Site: TTGACGTGTATCAA at -107 (score 4.2). Genes: hyaA (Sama_1679): Ni/Fe-hydrogenase, small chain precursor (EC 1.12.5.1); hyaB (Sama_1678): Ni/Fe-hydrogenase, large chain (EC 1.12.5.1); hyaC (Sama_1677): Ni/Fe hydrogenase, cytochrome b subunit (EC 1.12.5.1); hyaD (Sama_1676): Ni/Fe hydrogenase, maturation protease (EC 1.12.5.1); hyaE (Sama_1675): Ni/Fe hydrogenase, predicted component (EC 1.12.5.1); hyaF (Sama_1674): Ni/Fe hydrogenase, metallocenter assembly protein (EC 1.12.5.1).
- nrdD-nrdG. Site: ATGATCCATATCAA at -114 (score 4.6). Genes: nrdD (Sama_1275): Ribonucleotide reductase of class III (anaerobic), large subunit (EC 1.17.4.2); nrdG (Sama_1276): Ribonucleotide reductase of class III (anaerobic), activating protein (EC 1.97.1.4).
- nqrA1-nqrB1-nqrC1-nqrD1-nqrE1-nqrF1. Site: GTGATCTGGCGCAT at -256 (score 4.4). Genes: nqrA1 (Sama_2981): Na(+)-translocating NADH-quinone reductase, subunit A (EC 1.6.5.-); nqrB1 (Sama_2980): Na(+)-translocating NADH-quinone reductase, subunit B (EC 1.6.5.-); nqrC1 (Sama_2979): Na(+)-translocating NADH-quinone reductase, subunit C (EC 1.6.5.-); nqrD1 (Sama_2978): Na(+)-translocating NADH-quinone reductase, subunit D (EC 1.6.5.-); nqrE1 (Sama_2977): Na(+)-translocating NADH-quinone reductase, subunit E (EC 1.6.5.-); nqrF1 (Sama_2976): Na(+)-translocating NADH-quinone reductase, subunit F (EC 1.6.5.-).
- lldP-dld. Site: ATGATCTGTATCAA at -132 (score 4.9). Genes: lldP (Sama_2439): L-lactate permease; dld (Sama_2440): Predicted lactate dehydrogenase, Fe-S protein, FAD/FMN-containing.
- SO0579. Site: TTGATTTGCATCAA at -118 (score 4.9). Genes: SO0579 (Sama_0541): Predicted serine/threonine protein kinase.
- moaA-moaB-moaC-moaD-moaE-modA-modB-modC. Site: ATGATCCAGACCAA at -145 (score 4.6). Genes: moaA (Sama_3524): Molybdenum cofactor biosynthesis protein MoaA; moaB (Sama_3525): Molybdenum cofactor biosynthesis protein MoaB; moaC (Sama_3526): Molybdenum cofactor biosynthesis protein MoaC; moaD (Sama_3527): Molybdenum cofactor biosynthesis protein D; moaE (Sama_3528): Molybdenum cofactor biosynthesis protein MoaE; modA (Sama_3529): Molybdenum ABC transporter, substrate-binding protein (TC 3.A.1.8.1); modB (Sama_3530): Molybdenum ABC transporter, permease protein (TC 3.A.1.8.1); modC (Sama_3531): Molybdenum ABC transporter, ATP-binding protein (TC 3.A.1.8.1).
- uspE. Site: TTGATCTAAAACAA at -74 (score 4.6). Genes: uspE (Sama_1800): Universal stress protein E.
- SO4504-SO4505-SO4506-SO4507-fdhX-fdhA1-fdhB1-fdhC1. Site: ATGATCCACTTCAA at -109 (score 4.2). Genes: SO4504 (Sama_3618): Conserved hypothetical protein; SO4505 (Sama_3617): Predicted formate dehydrogenase associated protein; SO4506 (Sama_3616): Predicted iron-sulfur cluster-binding protein; SO4507 (Sama_3615): Predicted formate dehydrogenase-specific chaperone; fdhX (Sama_3614): Formate dehydrogenase subunit or accessory protein; fdhA1 (Sama_3613): Formate dehydrogenase, major subunit (EC 1.2.1.2); fdhB1 (Sama_3612): Formate dehydrogenase, iron-sulfur subunit (EC 1.2.1.2); fdhC1 (Sama_3611): Formate dehydrogenase, gamma subunit.

Biological process: Anaerobic metabolism
Effector: Oxygen
Regulator family: CRP
Regulator locus tag: Sama_1799
Regulog: Fnr - Shewanellaceae
